xanthohumol biosynthesis (MetaCyc pathway; reactions matched in BKMS-react)

1. 3 malonyl-CoA + 4-coumaroyl-CoA = 4 CoA + naringenin chalcone + 3 CO2
   enzyme: acridone synthase (EC 2.3.1.159); chalcone synthase (EC 2.3.1.74) [Arabidopsis thaliana CHS; Bacillus subtilis subsp. subtilis str. 168 bcsA]
   note: multi-step reaction; natural substrates, multi-step reaction
   ids: KEGG R01613; MetaCyc NARINGENIN-CHALCONE-SYNTHASE-RXN; SABIO-RK 1758; BRENDA BR44076
2. S-adenosyl-L-methionine + desmethylxanthohumol = S-adenosyl-L-homocysteine + xanthohumol
   enzyme: desmethylxanthohumol 6'-O-methyltransferase (EC 2.1.1.338)
   note: O-methyltransferase; natural substrates
   ids: KEGG R08004; MetaCyc RXN-7821; BRENDA BR51956
3. ATP + 4-coumarate + CoA = AMP + diphosphate + 4-coumaroyl-CoA
   enzyme: 4-coumarate-CoA ligase (EC 6.2.1.12) [Arabidopsis thaliana 4CL1, 4CL2, 4CL3, 4CL4, 4CLL1, 4CLL2, 4CLL3, 4CLL6, 4CLL8]; medium-chain acyl-CoA ligase (EC 6.2.1.2) [Homo sapiens ACSM2A, ACSM2B, ACSF2, ACSL3, ACSL6, ACSM1, ACSM3, ACSM4, ACSM5, ACSM6; Mus musculus Acsf2, Acsl3, Acsl6, Acsm1, Acsm2, Acsm3, Acsm4, Acsm5; Arabidopsis thaliana AAE11, AAE7]; phenylacetate-CoA ligase (EC 6.2.1.30) [Escherichia coli K-12 paaK]
   note: natural substrates
   ids: KEGG R01616; MetaCyc 4-COUMARATE--COA-LIGASE-RXN; SABIO-RK 1761; BRENDA BR63
4. dimethylallyl diphosphate + naringenin chalcone = diphosphate + desmethylxanthohumol
   enzyme: no enzyme assigned; 2-acylphloroglucinol 4-prenyltransferase (EC 2.5.1.136)
   note: aromatic prenyltransferase; natural substrates
   ids: KEGG R08003; MetaCyc RXN-7820; BRENDA BS438322
Gene names in square brackets are Swiss-Prot proteins with that EC number.